Organism: Homo sapiens
Source: UniProt tissue, tissue

Members (5):
- ATP1A4, CFAP91, H2AB1, H2AB3, H2BC1

Category: Mature sperm